Organism: Corynebacterium jeikeium (strain K411)

Member: 1,4-alpha-glucan branching enzyme GlgB, gene glgB (jk1330), UniProt Q4JUK5, EC 2.4.1.18
  Transfers a segment of a (1->4)-alpha-D-glucan chain to a primary hydroxy group in a similar glucan chain.
  Function: Catalyzes the formation of the alpha-1,6-glucosidic linkages in glycogen by scission of a 1,4-alpha-linked oligosaccharide from growing alpha-1,4-glucan chains and the subsequent attachment of the oligosaccharide to the alpha-1,6 position.
  Evidence for the pathway: by sequence model
Member: Glucose-1-phosphate adenylyltransferase, gene glgC (jk1383), UniProt Q4JUF1, EC 2.7.7.27
  alpha-D-glucose 1-phosphate + ATP + H(+) = ADP-alpha-D-glucose + diphosphate [RHEA:12120]
  Function: Involved in the biosynthesis of ADP-glucose, a building block required for the elongation reactions to produce glycogen. Catalyzes the reaction between ATP and alpha-D-glucose 1-phosphate (G1P) to produce pyrophosphate and ADP-Glc.
  Evidence for the pathway: by sequence model

Pathway: glycogen biosynthesis (glycan biosynthesis) in Corynebacterium jeikeium (strain K411).
